MNXR120012: caspase-11

Reaction: a peptide with an internal Ile/Leu/Val-Phe-Gly-His-Asp motif + H2O = a peptide with a C-terminal Ile/Leu/Val-Phe-Gly-His-Asp + N-terminal L-alpha-amino-acid residue
Mass and charge balanced.
Compounds:
- a peptide with an internal Ile/Leu/Val-Phe-Gly-His-Asp motif (MNXM148821; metacycM:Pep-Ile-or-Leu-or-Val-Phe-Gly-His-Asp), C25H27N8O8*4, charge -1, SMILES [*]N[C@@H]([*])C(=O)N[C@@H](CC1=CC=CC=C1)C(=O)NCC(=O)N[C@@H](CC1=CNC=N1)C(=O)N[C@@H](CC(=O)[O-])C(=O)N[C@@H]([*])C([*])=O
- H2O (WATER; mnx:WATER), H2O, charge 0, SMILES [H]O[H]
- a peptide with a C-terminal Ile/Leu/Val-Phe-Gly-His-Asp (MNXM1562734; metacycM:C-Terminal-Ile-or-Leu-or-Val-Phe-Gly-His-Asp), C23H25N7O8*2, charge -2, SMILES [*]N[C@@H]([*])C(=O)N[C@@H](CC1=CC=CC=C1)C(=O)NCC(=O)N[C@@H](CC1=CNC=N1)C(=O)N[C@@H](CC(=O)[O-])C(=O)[O-]
- N-terminal L-alpha-amino-acid residue (MNXM729029; chebi:78597), C2H4NO*2, charge 1, SMILES [*]C(=O)[C@H]([*])[NH3+]
EC numbers: 3.4.22.64 (caspase-11)

The same reaction in each source database:
- MetaCyc RXN-16316: a peptide with an internal Ile/Leu/Val-Phe-Gly-His-Asp motif + H2O => a peptide with a C-terminal Ile/Leu/Val-Phe-Gly-His-Asp + a peptide
